Cytochrome P450 2C9 (CYP2C9, UniProt P11712)

Organism: Homo sapiens
Cofactors: Heme
EC: 1.14.13.-; 1.14.13.80; 1.14.13.48; 1.14.13.49

Reactions catalysed
Caffeine + NADH + Oxygen => Theophylline + NAD + Water + Formaldehyde
Cyclophosphamide + Oxygen + NADPH + Hydrogen Ion => 4-Hydroxycyclophosphamide + Water + NADP
Ifosfamide => 4-Hydroxyifosfamide
2-Oxoclopidogrel => Active Metabolite of Clopidogrel
Ifosfamide + Oxygen + NADPH + Hydrogen Ion => 4-Hydroxyifosfamide + Water + NADP
Valproic acid + Oxygen + Hydrogen Ion + NADPH => 5-Hydroxyvalproic acid + Water + NADP
Valproic acid + Oxygen + NADPH + Hydrogen Ion => 4-Hydroxyvalproic acid + Water + NADP
Ibuprofen + Oxygen + NADPH + Hydrogen Ion => 2-Hydroxyibuprofen + Water + NADP
Ibuprofen + Oxygen + NADPH + Hydrogen Ion => 3-Hydroxyibuprofen + Water + NADP
3-Hydroxyibuprofen + Water + Oxygen => Carboxy-ibuprofen + Hydrogen peroxide
Valproic acid + NAD => 4-ene-Valproic acid + NADH
Caffeine + Oxygen + Water => 1,3,7-Trimethyluric acid + Hydrogen peroxide
Doxepin + Oxygen + NADH => N-Desmethyldoxepin + Formaldehyde + NAD + Water
Nevirapine + Oxygen + NADPH + Hydrogen Ion => 12-Hydroxynevirapine + Water + NADP
Rosiglitazone + Oxygen + NADH => N-desmethylrosiglitazone + Formaldehyde + NAD + Water
Rosiglitazone + Oxygen + NADPH + Hydrogen Ion => para-hydroxyrosiglitazone + Water + NADP
ortho-hydroxyrosiglitazone => o-O-glucuronide rosiglitazone
Rosiglitazone + Oxygen + NADPH + Hydrogen Ion => ortho-hydroxyrosiglitazone + Water + NADP
Fluoxetine + Oxygen + NADH => Norfluoxetine + Water + Formaldehyde + NAD
Celecoxib + Oxygen + NADPH + Hydrogen Ion => Hydroxycelecoxib + Water + NADP
Phenytoin + Oxygen + NADPH + Hydrogen Ion => Phenytoin arene-oxide + Water + NADP
Phenytoin arene-oxide + Water => Phenytoin dihydrodiol
Hydroxyphenytoin + Oxygen + NADPH + Hydrogen Ion => Phenytoin catechol + Water + NADP
Losartan + Oxygen + FMNH2 => Losartan carboxaldehyde + Hydrogen Ion + Water + FMN
Losartan carboxaldehyde + Oxygen + FMNH2 => Losartan carboxylic acid + Hydrogen Ion + Water + FMN
Zidovudine + Oxygen + FMNH2 + NADPH => 3'-Amino-3'-deoxythymidine + Hydrogen Ion + Water + FMN + NADP

Function
Cytochromes P450 are a group of heme-thiolate monooxygenases. In liver microsomes, this enzyme is involved in an NADPH-dependent electron transport pathway. It oxidizes a variety of structurally unrelated compounds, including steroids, fatty acids, and xenobiotics. This enzyme contributes to the wide pharmacokinetics variability of the metabolism of drugs such as S-warfarin, diclofenac, phenytoin, tolbutamide and losartan.